Taar3 (MGI:MGI:3527427)
Organism: Mus musculus
Type: Gene Ontology causal activity model

Annotated activities:
- Taar3 has G protein-coupled amine receptor activity [PMID 15718104]
- Taar3 acts causally upstream of or within G protein-coupled receptor signaling pathway [PMID 15718104]
Other statements:
- Taar3 (located in membrane) [PMID 15718104]